(5Z,8Z,11Z,14Z,17Z-eicosapentaenoyl)-cholesterol (cpd41339) in ModelSEED biochemistry

formula C47H74O2, charge 0; SMILES CC/C=C\C/C=C\C/C=C\C/C=C\C/C=C\CCCC(=O)O[C@H]1CC[C@@]2(C)C(=CC[C@H]3[C@@H]4CC[C@H]([C@H](C)CCCC(C)C)[C@@]4(C)CC[C@@H]32)C1; InChIKey XZFUGMCJZFRBKF-BDJFIEMMSA-N

Synonyms: CE(20:5(5Z,8Z,11Z,14Z,17Z)); CE(20:5)

ChEBI 84969

Formed in:
- Cholesterol + (5Z,8Z,11Z,14Z,17Z)-Icosapentaenoyl-CoA <=> CoA + (5Z,8Z,11Z,14Z,17Z-eicosapentaenoyl)-cholesterol (rxn52321)
- Cholesterol + 1-hexadecanoyl-2-(5Z,8Z,11Z,14Z,17Z-eicosapentaenoyl)-sn-glycero-3-phosphocholine <=> 1-Palmitoylglycerophosphocholine + (5Z,8Z,11Z,14Z,17Z-eicosapentaenoyl)-cholesterol (rxn53506)